Glucosamine (part 2 of 2)
Homo sapiens, Comparative Toxicogenomics Database, MeSH D005944

- [Glucosamine co-treated with Chondroitin Sulfates co-treated with IL1B protein] results in decreased expression of PTGES protein (PMID 17605605)
- [Glucosamine co-treated with Chondroitin Sulfates co-treated with IL1B protein] results in decreased expression of PTGS2 protein (PMID 17605605)
- [Glucosamine co-treated with Chondroitin Sulfates co-treated with IL1B protein] results in increased expression of TIMP3 mRNA (PMID 17605605)
- [Glucosamine co-treated with Chondroitin Sulfates] inhibits the reaction [IL1B protein results in increased secretion of Dinoprostone] (PMID 17605605)
- [Glucosamine co-treated with Chondroitin Sulfates] inhibits the reaction [IL1B protein results in increased secretion of Nitrites] (PMID 17605605)
- Glucosamine inhibits the reaction [IL1B protein results in increased activity of JUND protein] (PMID 17925024)
- Glucosamine inhibits the reaction [IL1B protein results in increased activity of JUN protein] (PMID 17925024)
- Glucosamine inhibits the reaction [IL1B protein results in increased degradation of NFKBIA protein] (PMID 12681956)
- Glucosamine inhibits the reaction [IL1B protein results in increased expression of MMP13 mRNA] (PMID 17925024)
- Glucosamine inhibits the reaction [IL1B protein results in increased expression of MMP1 mRNA] (PMID 17925024)
- Glucosamine inhibits the reaction [IL1B protein results in increased expression of MMP3 mRNA] (PMID 17925024)
- Glucosamine inhibits the reaction [IL1B protein results in increased expression of PTGS2 mRNA] (PMID 12681956)
- Glucosamine inhibits the reaction [IL1B protein results in increased expression of PTGS2 protein] (PMID 12681956)
- Glucosamine inhibits the reaction [IL1B protein results in increased localization of NFKB1 protein] (PMID 12681956)
- Glucosamine inhibits the reaction [IL1B protein results in increased localization of RELA protein] (PMID 12681956)
- Glucosamine inhibits the reaction [IL1B protein results in increased secretion of Dinoprostone] (PMID 12681956)
- Glucosamine inhibits the reaction [IL1B protein results in increased secretion of MMP13 protein] (PMID 17925024)
- Glucosamine inhibits the reaction [IL1B protein results in increased secretion of MMP1 protein] (PMID 17925024)
- Glucosamine inhibits the reaction [IL1B protein results in increased secretion of MMP3 protein] (PMID 17925024)
- Glucosamine inhibits the reaction [IL1B results in increased abundance of Dinoprostone] (PMID 18026701, 22089456)
- Glucosamine inhibits the reaction [IL1B results in increased abundance of Nitric Oxide] (PMID 18026701)
- Glucosamine inhibits the reaction [IL1B results in increased abundance of Nitrites] (PMID 18077487)
- Glucosamine inhibits the reaction [IL1B results in increased degradation of NFKB1 protein] (PMID 16822504)
- Glucosamine inhibits the reaction [IL1B results in increased expression of MMP3 mRNA] (PMID 18340449)
- Glucosamine inhibits the reaction [IL1B results in increased expression of MMP3 protein] (PMID 18340449)
- Glucosamine inhibits the reaction [IL1B results in increased expression of NOS2 mRNA] (PMID 18077487)
- Glucosamine inhibits the reaction [IL1B results in increased expression of PTGES mRNA] (PMID 22089456)
- Glucosamine inhibits the reaction [IL1B results in increased localization of RELA protein] (PMID 16822504, 17238806, 18340449)
- Glucosamine inhibits the reaction [IL1B results in increased phosphorylation of MAPK14 protein] (PMID 19626664)
- Glucosamine inhibits the reaction [IL1B results in increased phosphorylation of MAPK1 protein] (PMID 18340449, 19626664)
- Glucosamine inhibits the reaction [IL1B results in increased phosphorylation of MAPK3 protein] (PMID 18340449, 19626664)
- Glucosamine inhibits the reaction [IL1B results in increased phosphorylation of MAPK8 protein] (PMID 19626664)
- Glucosamine inhibits the reaction [[OSM protein co-treated with IL1B protein] results in decreased methylation of IL1B promoter] (PMID 21219853, 21219853)
- Glucosamine inhibits the reaction [[OSM protein co-treated with IL1B protein] results in increased expression of IL1B mRNA] (PMID 21219853, 21219853)
- Glucosamine promotes the reaction [IL1B results in increased expression of PPARG] (PMID 22089456)
- Glucosamine promotes the reaction [Lipopolysaccharides results in increased expression of IL1B mRNA] (PMID 38437956)
- Glucosamine analog inhibits the reaction [TNF results in increased expression of IL6 mRNA] (PMID 20113495)
- Glucosamine inhibits the reaction [Lipopolysaccharides results in increased expression of and results in increased secretion of IL6 protein] (PMID 20307528)
- Glucosamine inhibits the reaction [Lipopolysaccharides results in increased expression of IL6 mRNA] (PMID 20307528)
- Glucosamine inhibits the reaction [TNF results in increased expression of IL6 mRNA] (PMID 20113495)
- Glucosamine promotes the reaction [Lipopolysaccharides results in increased expression of IL6 mRNA] (PMID 38437956)
- NUS1 protein inhibits the reaction [Glucosamine results in increased expression of INPP5K mRNA] (PMID 33812996)
- 4-phenylbutyric acid inhibits the reaction [Glucosamine inhibits the reaction [INS results in increased uptake of Deoxyglucose]] (PMID 20165829)
- Glucosamine inhibits the reaction [INS results in increased uptake of Deoxyglucose] (PMID 20165829)
- ursodoxicoltaurine inhibits the reaction [Glucosamine inhibits the reaction [INS results in increased uptake of Deoxyglucose]] (PMID 20165829)
- [Glucosamine co-treated with Lipopolysaccharides] results in increased phosphorylation of JAK2 protein (PMID 38437956)
- Glucosamine analog inhibits the reaction [Tetradecanoylphorbol Acetate results in increased expression of MAPK1 protein] (PMID 19375915)
- Glucosamine inhibits the reaction [Lipopolysaccharides results in increased phosphorylation of MAPK1 protein] (PMID 20307528)
- Glucosamine analog inhibits the reaction [Tetradecanoylphorbol Acetate results in increased expression of MAPK3 protein] (PMID 19375915)
- Glucosamine inhibits the reaction [Lipopolysaccharides results in increased phosphorylation of MAPK3 protein] (PMID 20307528)
- Glucosamine inhibits the reaction [Lipopolysaccharides results in increased phosphorylation of MAPK8 protein] (PMID 20307528)
- 4-phenylbutyric acid inhibits the reaction [Glucosamine results in decreased expression of MEF2A mRNA] (PMID 20165829)
- 4-phenylbutyric acid inhibits the reaction [Glucosamine results in decreased expression of MEF2A protein] (PMID 20165829)
- ursodoxicoltaurine inhibits the reaction [Glucosamine results in decreased expression of MEF2A mRNA] (PMID 20165829)
- ursodoxicoltaurine inhibits the reaction [Glucosamine results in decreased expression of MEF2A protein] (PMID 20165829)
- Glucosamine analog inhibits the reaction [Tetradecanoylphorbol Acetate results in increased expression of MMP13 mRNA] (PMID 19656660)
- Glucosamine analog inhibits the reaction [Tetradecanoylphorbol Acetate results in increased expression of and results in increased activity of MMP2 protein] (PMID 19375915)
- Glucosamine analog inhibits the reaction [Tetradecanoylphorbol Acetate results in increased expression of MMP2 mRNA] (PMID 19375915)
- Glucosamine inhibits the reaction [Tetradecanoylphorbol Acetate results in increased expression of MMP2 mRNA] (PMID 17498959)
- Glucosamine inhibits the reaction [Tetradecanoylphorbol Acetate results in increased expression of MMP2 protein] (PMID 17498959)
- [Glucosamine co-treated with Chondroitin Sulfates] results in decreased expression of MMP3 mRNA (PMID 20110869)
- [Glucosamine co-treated with Chondroitin Sulfates] results in decreased secretion of MMP3 protein (PMID 20110869)
- Glucosamine results in decreased expression of and results in decreased activity of MMP3 protein (PMID 12801482)
- Glucosamine analog inhibits the reaction [Tetradecanoylphorbol Acetate results in increased expression of and results in increased activity of MMP9 protein] (PMID 19375915)
- Glucosamine analog inhibits the reaction [Tetradecanoylphorbol Acetate results in increased expression of MMP9 mRNA] (PMID 19375915)
- Glucosamine inhibits the reaction [Tetradecanoylphorbol Acetate results in increased expression of MMP9 mRNA] (PMID 17498959)
- Glucosamine inhibits the reaction [Tetradecanoylphorbol Acetate results in increased expression of MMP9 protein] (PMID 17498959)
- Glucosamine inhibits the reaction [Hydrogen Peroxide results in increased expression of and results in increased localization of NFKB1 protein] (PMID 18036590)
- Glucosamine inhibits the reaction [NFKB1 results in increased degradation of RELA protein] (PMID 16431966)
- Glucosamine inhibits the reaction [Tetradecanoylphorbol Acetate results in increased expression of NFKB1 protein] (PMID 17498959)
- Glucosamine promotes the reaction [Lipopolysaccharides results in increased expression of NOS2 mRNA] (PMID 38437956)
- NUS1 protein inhibits the reaction [Glucosamine results in increased splicing of XBP1 mRNA] (PMID 33812996)
- pepstatin inhibits the reaction [Glucosamine results in increased cleavage of PARP1 protein] (PMID 16850161)
- 4-phenylbutyric acid inhibits the reaction [Glucosamine results in decreased expression of PPARGC1A mRNA] (PMID 20165829)
- 4-phenylbutyric acid inhibits the reaction [Glucosamine results in decreased expression of PPARGC1A protein] (PMID 20165829)
- ursodoxicoltaurine inhibits the reaction [Glucosamine results in decreased expression of PPARGC1A mRNA] (PMID 20165829)
- ursodoxicoltaurine inhibits the reaction [Glucosamine results in decreased expression of PPARGC1A protein] (PMID 20165829)
- Glucosamine promotes the reaction [Lipopolysaccharides results in increased expression of PTGS2 mRNA] (PMID 38437956)
- Alloxan inhibits the reaction [Glucosamine inhibits the reaction [TNF results in increased phosphorylation of RELA protein]] (PMID 19020780)
- Glucosamine analog inhibits the reaction [Tetradecanoylphorbol Acetate results in increased expression of RELA protein] (PMID 19375915)
- Glucosamine inhibits the reaction [Hydrogen Peroxide results in increased expression of and results in increased localization of RELA protein] (PMID 18036590)
- Glucosamine inhibits the reaction [Tetradecanoylphorbol Acetate results in increased expression of RELA protein] (PMID 17498959)
- Glucosamine inhibits the reaction [TNF results in increased localization of RELA protein] (PMID 16431966, 17238806)
- Glucosamine inhibits the reaction [TNF results in increased phosphorylation of RELA protein] (PMID 19020780)
- Glucosamine analog inhibits the reaction [TNF results in increased expression of RND1 mRNA] (PMID 18173918)
- Glucosamine inhibits the reaction [TNF results in increased expression of RND1 mRNA] (PMID 18173918)
- 4-(5-benzo(1,3)dioxol-5-yl-4-pyridin-2-yl-1H-imidazol-2-yl)benzamide inhibits the reaction [Glucosamine analog results in increased phosphorylation of RUNX2 protein] (PMID 20458730)
- 4-phenylbutyric acid inhibits the reaction [Glucosamine results in decreased expression of SLC2A4 mRNA] (PMID 20165829)
- 4-phenylbutyric acid inhibits the reaction [Glucosamine results in decreased expression of SLC2A4 protein] (PMID 20165829)
- ursodoxicoltaurine inhibits the reaction [Glucosamine results in decreased expression of SLC2A4 mRNA] (PMID 20165829)
- ursodoxicoltaurine inhibits the reaction [Glucosamine results in decreased expression of SLC2A4 protein] (PMID 20165829)
- 4-(5-benzo(1,3)dioxol-5-yl-4-pyridin-2-yl-1H-imidazol-2-yl)benzamide inhibits the reaction [Glucosamine analog results in increased phosphorylation of SMAD2 protein] (PMID 20458730)
- 4-(5-benzo(1,3)dioxol-5-yl-4-pyridin-2-yl-1H-imidazol-2-yl)benzamide inhibits the reaction [Glucosamine analog results in increased expression of TGFBR1 protein] (PMID 20458730)
- Glucosamine analog inhibits the reaction [TNF results in increased expression of TNFRSF1A mRNA] (PMID 18173918)
- Glucosamine analog inhibits the reaction [TNF results in increased expression of TNFRSF1B mRNA] (PMID 18173918)
- Glucosamine analog inhibits the reaction [TNF results in increased expression of TRAF6 mRNA] (PMID 18173918)
- [Glucosamine co-treated with Chondroitin Sulfates] results in decreased expression of TNF (PMID 20110869)
- Glucosamine inhibits the reaction [TNF results in increased expression of TNFRSF1A mRNA] (PMID 18173918)
- Glucosamine inhibits the reaction [TNF results in increased expression of TNFRSF1B mRNA] (PMID 18173918)
- Glucosamine inhibits the reaction [TNF results in increased expression of TRAF6 mRNA] (PMID 18173918)
- Glucosamine promotes the reaction [Lipopolysaccharides results in increased expression of TNF mRNA] (PMID 38437956)
- [Chondroitin Sulfates co-treated with Glucosamine co-treated with Cholecalciferol] results in increased expression of TNFRSF11B mRNA (PMID 17996099)
- [Chondroitin Sulfates co-treated with Glucosamine co-treated with Cholecalciferol] results in increased expression of TNFRSF11B protein (PMID 17996099)
- [Chondroitin Sulfates co-treated with Glucosamine] results in increased expression of TNFRSF11B mRNA (PMID 17996099)
- [Chondroitin Sulfates co-treated with Glucosamine] results in increased expression of TNFRSF11B protein (PMID 17996099)
- [Chondroitin Sulfates co-treated with Glucosamine] inhibits the reaction [Cholecalciferol results in increased expression of TNFSF11 mRNA] (PMID 17996099)
- Chondroitin Sulfates inhibits the reaction [Glucosamine results in increased expression of TNFSF11 mRNA] (PMID 17996099)
- Glucosamine inhibits the reaction [Oxygen deficiency results in increased expression of VEGFA protein] (PMID 19254699)
- 4-phenylbutyric acid inhibits the reaction [Glucosamine results in increased expression of XBP1 mRNA] (PMID 20165829)
- ursodoxicoltaurine inhibits the reaction [Glucosamine results in increased expression of XBP1 mRNA] (PMID 20165829)

Effects on cell and tissue processes:
- Glucosamine inhibits the reaction [INS protein results in increased activation of protein kinase B activity], in Hep G2 Cells (PMID 33812996)
- Glucosamine results in decreased activation of protein kinase B activity, in Hep G2 Cells (PMID 33812996)
- NUS1 protein inhibits the reaction [Glucosamine inhibits the reaction [INS protein results in increased activation of protein kinase B activity]], in Hep G2 Cells (PMID 33812996)
- PRKAA1 protein inhibits the reaction [Glucosamine inhibits the reaction [INS protein results in increased activation of protein kinase B activity]], in Hep G2 Cells (PMID 33812996)
- PRKAA1 protein promotes the reaction [NUS1 protein inhibits the reaction [Glucosamine inhibits the reaction [INS protein results in increased activation of protein kinase B activity]]], in Hep G2 Cells (PMID 33812996)
- [Uranium affects glucosamine metabolic process] which results in decreased secretion of Glucosamine, in Kidney Tubules, Proximal, Epithelial Cells, Cell Line (PMID 35525329)
- [[Polystyrenes results in increased abundance of Microplastics] which affects metabolic process] which results in decreased abundance of Glucosamine, in Liver, Epithelial Cells, Cell Line, Transformed (PMID 38065500)
- [Glucosamine co-treated with Lipopolysaccharides] results in increased protein O-linked glycosylation, in HCT116 Cells (PMID 38437956)
- Glucosamine results in increased protein O-linked glycosylation, in HeLa Cells (PMID 25087952)
- Glucosamine results in decreased response to sodium arsenite, in HeLa Cells (PMID 25087952)
